# CTXN3
Organism: Homo sapiens
Identifier: Q4LDR2
Protein name: Cortexin-3

Regulation collected from pathway and interaction resources:
1. AR (Androgen receptor) regulates transcription of CTXN3 [HTRIdb; PMID 20610535]

Intercellular roles and location: transmembrane, transmembrane predicted